AGL 2263
Homo sapiens, Comparative Toxicogenomics Database, MeSH C541021

Effects on cell and tissue processes:
- AGL 2263 inhibits the reaction [p-coumaric acid inhibits the reaction [INS protein results in increased negative regulation of glucose import]], in Cell Line, Tumor, Hep G2 Cells (PMID 34342938)
- AGL 2263 inhibits the reaction [procyanidin B1 inhibits the reaction [INS protein results in increased negative regulation of glucose import]], in Cell Line, Tumor, Hep G2 Cells (PMID 34342938)
- AGL 2263 inhibits the reaction [p-coumaric acid inhibits the reaction [INS protein results in increased negative regulation of glycogen biosynthetic process]], in Cell Line, Tumor, Hep G2 Cells (PMID 34342938)
- AGL 2263 inhibits the reaction [procyanidin B1 inhibits the reaction [INS protein results in increased negative regulation of glycogen biosynthetic process]], in Cell Line, Tumor, Hep G2 Cells (PMID 34342938)
